Per1 (MGI:MGI:1098283)
Organism: Mus musculus
Type: Gene Ontology causal activity model

Annotated activities:
- Per1 acts causally upstream of or within negative regulation of transcription by RNA polymerase II [direct assay: PMID 9989497]
- Per1 acts causally upstream of or within circadian rhythm [author statement supported by traceable reference: PMID 12024206]
- Per1 has protein binding; input Per3 [physical interaction: PMID 9856466]
Other statements:
- Per1 (located in nucleus) [direct assay: PMID 11591712]